Pathway figure: Drug-compound-target-pathway-disease network
Paper: Mechanistic Exploration of Yiqi Zengmian in Regulating the Microenvironment as an Immunopotentiator with the Beijing Bio-Institute of Biological Products Coronavirus Vaccine Based on Transcriptomics and Integrated Serum Pharmacochemistry. Zeyue Yu, et al. Pharmaceuticals (Basel). 2025 Jun;18(6). PMC12195801, F10

Caption: The drug-compound-target-pathway-disease network. The left-side illustrated the chemical compounds of YQZM and single botanical drug, while the right-side highlighted immunity-related functions and the top 10 KEGG pathways. The intersection gene connecting the two was displayed in the middle
